Pathway figure: miRNA regulates cell proliferation and apoptosis via the Angiogenesis signaling pathway and participates in angiogenesis in diabetes
Paper: Combining Bioinformatics Techniques to Study Diabetes Biomarkers and Related Molecular Mechanisms. Han Nie, et al. Front Genet. 2020;11:367. PMC7204005, F6
Possible Homo sapiens genes, matched automatically to the figure's text: TGFB1, TGFB2, TGFB3, MMP9, THBS1, VEGFD, VEGFB, PGF, VEGFA, VEGFC, FYN, MAPK14, MAPK11, MAPK13, MAPK12, FOS, TGFBR1, TGFBR2, TGFBR3
